# SAG
Type: metabolite

Targets:
1. TRPC2 [Trpc2] (activator, agonist; mouse; PMID 14642279)
2. TRPC6 [TRPC6] (activator, agonist; human; PMID 9930701)